One subsystem of OptFlux repository model iOD907, a genome-scale metabolic model of Kluyveromyces lactis NRRL Y-1140: 760 reactions and 262 genes (part 5 of 8).

- C00002 ATP [cytoplasmic] + C00001 H2O [cytoplasmic] + C00064 L-Glutamine [extracellular] → C00009 Orthophosphate [cytoplasmic] + C00008 ADP [cytoplasmic] + C00064 L-Glutamine [cytoplasmic]. T02699 0 0 77 0 0 C7 (1.0ATP(CYTO)+1.0H2O(CYTO)+1.0L-Glutamine(EXTR)=>1.0Orthophosphate(CYTO)+1.0ADP(CYTO)+1.0L-Glutamine(CYTO)), encoded by KLLA0D03476g.
- C00002 ATP [cytoplasmic] + C00001 H2O [cytoplasmic] + C00064 L-Glutamine [cytoplasmic] → C00009 Orthophosphate [cytoplasmic] + C00008 ADP [cytoplasmic] + C00064 L-Glutamine [extracellular]. T02578 0 0 77 0 0 C7 (1.0ATP(CYTO)+1.0H2O(CYTO)+1.0L-Glutamine(CYTO)=>1.0Orthophosphate(CYTO)+1.0ADP(CYTO)+1.0L-Glutamine(EXTR)), encoded by KLLA0D04554g or KLLA0F21692g.
- C00002 ATP [cytoplasmic] + C00001 H2O [cytoplasmic] + C00378 Thiamine [cytoplasmic] → C00009 Orthophosphate [cytoplasmic] + C00008 ADP [cytoplasmic] + C00378 Thiamine [extracellular]. T02631 102 0 0 0 0 C7 (1.0ATP(CYTO)+1.0H2O(CYTO)+1.0Thiamine(CYTO)=>1.0Orthophosphate(CYTO)+1.0ADP(CYTO)+1.0Thiamine(EXTR)), encoded by KLLA0D03476g or KLLA0D04059g or KLLA0F21692g or MDL2_KLULA_KLLA0D00748g or STE6_KLULA_KLLA0B14256g or YBT1_KLULA_KLLA0E00529g or YCF1_KLULA_KLLA0F20075g.
- C00751 Squalene [cytoplasmic] + C00002 ATP [cytoplasmic] + C00001 H2O [cytoplasmic] → C00751 Squalene [extracellular] + C00009 Orthophosphate [cytoplasmic] + C00008 ADP [cytoplasmic]. T02790 1564 0 0 0 0 C7 (1.0Squalene(CYTO)+1.0ATP(CYTO)+1.0H2O(CYTO)=>1.0Squalene(EXTR)+1.0Orthophosphate(CYTO)+1.0ADP(CYTO)), encoded by DNF3_KLULA_DRS2_KLLA0E01651g or DRS2_KLULA_KLLA0A04015g or NEO1_KLULA_ALA2_KLLA0C08393g or SPF1_KLULA_KLLA0E22265g or YPK9_KLULA_KLLA0B08217g.
- C00002 ATP [cytoplasmic] + C00001 H2O [cytoplasmic] + C00469 Ethanol [extracellular] → C00009 Orthophosphate [cytoplasmic] + C00008 ADP [cytoplasmic] + C00469 Ethanol [cytoplasmic]. T02699 0 0 838 0 0 C7 (1.0ATP(CYTO)+1.0H2O(CYTO)+1.0Ethanol(EXTR)=>1.0Orthophosphate(CYTO)+1.0ADP(CYTO)+1.0Ethanol(CYTO)), encoded by KLLA0D03476g.
- C00002 ATP [cytoplasmic] + C00001 H2O [cytoplasmic] + C00469 Ethanol [cytoplasmic] → C00009 Orthophosphate [cytoplasmic] + C00008 ADP [cytoplasmic] + C00469 Ethanol [extracellular]. T02578 0 0 838 0 0 C7 (1.0ATP(CYTO)+1.0H2O(CYTO)+1.0Ethanol(CYTO)=>1.0Orthophosphate(CYTO)+1.0ADP(CYTO)+1.0Ethanol(EXTR)), encoded by KLLA0D04554g or KLLA0F21692g.
- C04751 1-(5-Phospho-D-ribosyl)-5-amino-4-imidazolecarboxylate [cytoplasmic] + C00002 ATP [cytoplasmic] + C00001 H2O [cytoplasmic] → C04751 1-(5-Phospho-D-ribosyl)-5-amino-4-imidazolecarboxylate [extracellular] + C00009 Orthophosphate [cytoplasmic] + C00008 ADP [cytoplasmic]. T02631 136 0 0 0 0 C7 (1.01-(5-Phospho-D-ribosyl)-5-amino-4-imidazolecarboxylate(CYTO)+1.0ATP(CYTO)+1.0H2O(CYTO)=>1.01-(5-Phospho-D-ribosyl)-5-amino-4-imidazolecarboxylate(EXTR)+1.0Orthophosphate(CYTO)+1.0ADP(CYTO)), encoded by KLLA0D03476g or KLLA0D04059g or KLLA0F21692g or MDL2_KLULA_KLLA0D00748g or STE6_KLULA_KLLA0B14256g or YBT1_KLULA_KLLA0E00529g or YCF1_KLULA_KLLA0F20075g.
- C01164 7-Dehydrocholesterol [cytoplasmic] + C00002 ATP [cytoplasmic] + C00001 H2O [cytoplasmic] → C01164 7-Dehydrocholesterol [extracellular] + C00009 Orthophosphate [cytoplasmic] + C00008 ADP [cytoplasmic]. T02790 1554 0 0 0 0 C7 (1.07-Dehydrocholesterol(CYTO)+1.0ATP(CYTO)+1.0H2O(CYTO)=>1.07-Dehydrocholesterol(EXTR)+1.0Orthophosphate(CYTO)+1.0ADP(CYTO)), encoded by DNF3_KLULA_DRS2_KLLA0E01651g or DRS2_KLULA_KLLA0A04015g or NEO1_KLULA_ALA2_KLLA0C08393g or SPF1_KLULA_KLLA0E22265g or YPK9_KLULA_KLLA0B08217g.
- C00568 4-Aminobenzoate [cytoplasmic] + C00002 ATP [cytoplasmic] + C00001 H2O [cytoplasmic] → C00568 4-Aminobenzoate [extracellular] + C00009 Orthophosphate [cytoplasmic] + C00008 ADP [cytoplasmic]. T02633 29 0 0 0 0 C7 (1.04-Aminobenzoate(CYTO)+1.0ATP(CYTO)+1.0H2O(CYTO)=>1.04-Aminobenzoate(EXTR)+1.0Orthophosphate(CYTO)+1.0ADP(CYTO)), no gene assigned.
- C00568 4-Aminobenzoate [cytoplasmic] ⇌ C00568 4-Aminobenzoate [extracellular]. T00016 3500 C9 (1.04-Aminobenzoate(CYTO)<=>1.04-Aminobenzoate(EXTR)), encoded by GRP78_KLLA0D09559g or KLLA0E15423g.
- C06103_6-Hydroxyhexanoic acid_C6H12O3 [cytoplasmic] + C00002 ATP [cytoplasmic] + C00001 H2O [cytoplasmic] → C06103_6-Hydroxyhexanoic acid_C6H12O3 [extracellular] + C00009 Orthophosphate [cytoplasmic] + C00008 ADP [cytoplasmic]. T02790 1433 0 0 0 0 C7 (1.06-Hydroxyhexanoicacid(CYTO)+1.0ATP(CYTO)+1.0H2O(CYTO)=>1.06-Hydroxyhexanoicacid(EXTR)+1.0Orthophosphate(CYTO)+1.0ADP(CYTO)), encoded by DNF3_KLULA_DRS2_KLLA0E01651g or DRS2_KLULA_KLLA0A04015g or NEO1_KLULA_ALA2_KLLA0C08393g or SPF1_KLULA_KLLA0E22265g or YPK9_KLULA_KLLA0B08217g.
- C15808 4alpha-Methylzymosterol-4-carboxylate [cytoplasmic] + C00002 ATP [cytoplasmic] + C00001 H2O [cytoplasmic] → C15808 4alpha-Methylzymosterol-4-carboxylate [extracellular] + C00009 Orthophosphate [cytoplasmic] + C00008 ADP [cytoplasmic]. T02790 13 0 0 0 0 C7 (1.04alpha-Methylzymosterol-4-carboxylate(CYTO)+1.0ATP(CYTO)+1.0H2O(CYTO)=>1.04alpha-Methylzymosterol-4-carboxylate(EXTR)+1.0Orthophosphate(CYTO)+1.0ADP(CYTO)), encoded by DNF3_KLULA_DRS2_KLLA0E01651g or DRS2_KLULA_KLLA0A04015g or NEO1_KLULA_ALA2_KLLA0C08393g or SPF1_KLULA_KLLA0E22265g or YPK9_KLULA_KLLA0B08217g.
- C00416 Phosphatidate [cytoplasmic] + C00002 ATP [cytoplasmic] + C00001 H2O [cytoplasmic] → C00416 Phosphatidate [extracellular] + C00009 Orthophosphate [cytoplasmic] + C00008 ADP [cytoplasmic]. T02790 1168 0 0 0 0 C7 (1.0Phosphatidate(CYTO)+1.0ATP(CYTO)+1.0H2O(CYTO)=>1.0Phosphatidate(EXTR)+1.0Orthophosphate(CYTO)+1.0ADP(CYTO)), encoded by DNF3_KLULA_DRS2_KLLA0E01651g or DRS2_KLULA_KLLA0A04015g or NEO1_KLULA_ALA2_KLLA0C08393g or SPF1_KLULA_KLLA0E22265g or YPK9_KLULA_KLLA0B08217g.
- C00002 ATP [cytoplasmic] + C00001 H2O [cytoplasmic] + C00106 Uracil [cytoplasmic] → C00009 Orthophosphate [cytoplasmic] + C00008 ADP [cytoplasmic] + C00106 Uracil [extracellular]. T02578 0 0 1295 0 0 C7 (1.0ATP(CYTO)+1.0H2O(CYTO)+1.0Uracil(CYTO)=>1.0Orthophosphate(CYTO)+1.0ADP(CYTO)+1.0Uracil(EXTR)), encoded by KLLA0D04554g or KLLA0F21692g.
- C00002 ATP [cytoplasmic] + C00001 H2O [cytoplasmic] + C00106 Uracil [extracellular] → C00009 Orthophosphate [cytoplasmic] + C00008 ADP [cytoplasmic] + C00106 Uracil [cytoplasmic]. T02699 0 0 1295 0 0 C7 (1.0ATP(CYTO)+1.0H2O(CYTO)+1.0Uracil(EXTR)=>1.0Orthophosphate(CYTO)+1.0ADP(CYTO)+1.0Uracil(CYTO)), encoded by KLLA0D03476g.
- C00106 Uracil [extracellular] + C00080 H+ [extracellular] → C00106 Uracil [cytoplasmic] + C00080 H+ [cytoplasmic]. T01648 C7 (1.0Uracil(EXTR)+1.0H+(EXTR)=>1.0Uracil(CYTO)+1.0H+(CYTO)), encoded by KLLA0D00550g or KLLA0D03454g or KLLA0D04356g or KLLA0E05479g.
- C00350 Phosphatidylethanolamine [cytoplasmic] + C00002 ATP [cytoplasmic] + C00001 H2O [cytoplasmic] → C00350 Phosphatidylethanolamine [extracellular] + C00009 Orthophosphate [cytoplasmic] + C00008 ADP [cytoplasmic]. T02790 2274 0 0 0 0 C7 (1.0Phosphatidylethanolamine(CYTO)+1.0ATP(CYTO)+1.0H2O(CYTO)=>1.0Phosphatidylethanolamine(EXTR)+1.0Orthophosphate(CYTO)+1.0ADP(CYTO)), encoded by DNF3_KLULA_DRS2_KLLA0E01651g or DRS2_KLULA_KLLA0A04015g or KLLA0D04059g or NEO1_KLULA_ALA2_KLLA0C08393g or SPF1_KLULA_KLLA0E22265g or STE6_KLULA_KLLA0B14256g or YBT1_KLULA_KLLA0E00529g or YCF1_KLULA_KLLA0F20075g or YPK9_KLULA_KLLA0B08217g.
- C00350 Phosphatidylethanolamine [extracellular] + C00002 ATP [cytoplasmic] + C00001 H2O [cytoplasmic] → C00350 Phosphatidylethanolamine [cytoplasmic] + C00009 Orthophosphate [cytoplasmic] + C00008 ADP [cytoplasmic]. T02993 C7 (1.0Phosphatidylethanolamine(EXTR)+1.0ATP(CYTO)+1.0H2O(CYTO)=>1.0Phosphatidylethanolamine(CYTO)+1.0Orthophosphate(CYTO)+1.0ADP(CYTO)), encoded by DNF1_KLULA_DNF2_KLLA0C17644g or DNF3_KLULA_DRS2_KLLA0E01651g or DRS2_KLULA_KLLA0A04015g or NEO1_KLULA_ALA2_KLLA0C08393g.
- C00350 Phosphatidylethanolamine [mitochondrial] ⇌ C00350 Phosphatidylethanolamine [cytoplasmic]. T Phosphatidylethanolamine C4 (1.0Phosphatidylethanolamine(MITO)<<=>1.0Phosphatidylethanolamine(CYTO)), no gene assigned.
- C00002 ATP [mitochondrial] + C00001 H2O [mitochondrial] + C00229_Acyl-carrier protein_HSR [cytoplasmic] → C00009 Orthophosphate [mitochondrial] + C00008 ADP [mitochondrial] + C00229_Acyl-carrier protein_HSR [mitochondrial]. T02958 0 0 59 0 0 C4 (1.0ATP(MITO)+1.0H2O(MITO)+1.0Acyl-carrierprotein(CYTO)=>1.0Orthophosphate(MITO)+1.0ADP(MITO)+1.0Acyl-carrierprotein(MITO)), encoded by HRD1_KLULA_KLLA0C05874g or KLLA0B01650g or KLLA0C16665g or KLLA0E23277g.
- C00229_Acyl-carrier protein_HSR [mitochondrial] ⇌ C00229_Acyl-carrier protein_HSR [cytoplasmic]. T00131 59 C4 (1.0Acyl-carrierprotein(MITO)<=>1.0Acyl-carrierprotein(CYTO)), encoded by KLLA0D16280g.
- C00229_Acyl-carrier protein_HSR [cytoplasmic] → C00229_Acyl-carrier protein_HSR [mitochondrial]. T02961 59 C4 (1.0Acyl-carrierprotein(CYTO)=>1.0Acyl-carrierprotein(MITO)), encoded by KLLA0E16963g.
- C00002 ATP [mitochondrial] + C00001 H2O [mitochondrial] + C00229_Acyl-carrier protein_HSR [mitochondrial] → C00009 Orthophosphate [mitochondrial] + C00008 ADP [mitochondrial] + C00229_Acyl-carrier protein_HSR [cytoplasmic]. T02494 0 0 59 0 0 C4 (1.0ATP(MITO)+1.0H2O(MITO)+1.0Acyl-carrierprotein(MITO)=>1.0Orthophosphate(MITO)+1.0ADP(MITO)+1.0Acyl-carrierprotein(CYTO)), encoded by ATP18_KLULA_KLLA0B04400g or COX7_KLULA_KLLA0B08712g or KLLA0A05841g or KLLA0B03091g or KLLA0B05786g or KLLA0B11187g or KLLA0C09823g or KLLA0C11957g or KLLA0C15587g or KLLA0D08536g or KLLA0E01145g or KLLA0E02025g or KLLA0E11705g or KLLA0E19823g or KLLA0E24553g or KLLA0F02057g or KLLA0F26829g or SDH4_KLULA_KLLA0D18117g or TIM18_KLULA_KLLA0F25080g.
- C00229_Acyl-carrier protein_HSR [mitochondrial] → C00229_Acyl-carrier protein_HSR [cytoplasmic]. T02059 59 C4 (1.0Acyl-carrierprotein(MITO)=>1.0Acyl-carrierprotein(CYTO)), encoded by KLLA0E00925g.
- C00002 ATP [mitochondrial] + C00001 H2O [mitochondrial] + C00343_Thioredoxin disulfide_C10H12N4O4S2R4 [mitochondrial] → C00009 Orthophosphate [mitochondrial] + C00008 ADP [mitochondrial] + C00343_Thioredoxin disulfide_C10H12N4O4S2R4 [cytoplasmic]. T02494 0 0 32 0 0 C4 (1.0ATP(MITO)+1.0H2O(MITO)+1.0Thioredoxindisulfide(MITO)=>1.0Orthophosphate(MITO)+1.0ADP(MITO)+1.0Thioredoxindisulfide(CYTO)), encoded by ATP18_KLULA_KLLA0B04400g or COX7_KLULA_KLLA0B08712g or KLLA0A05841g or KLLA0B03091g or KLLA0B05786g or KLLA0B11187g or KLLA0C09823g or KLLA0C11957g or KLLA0C15587g or KLLA0D08536g or KLLA0E01145g or KLLA0E02025g or KLLA0E11705g or KLLA0E19823g or KLLA0E24553g or KLLA0F02057g or KLLA0F26829g or SDH4_KLULA_KLLA0D18117g or TIM18_KLULA_KLLA0F25080g.
- C00343_Thioredoxin disulfide_C10H12N4O4S2R4 [cytoplasmic] ⇌ C00343_Thioredoxin disulfide_C10H12N4O4S2R4 [extracellular]. T00131 32 C7 (1.0Thioredoxindisulfide(CYTO)<=>1.0Thioredoxindisulfide(EXTR)), encoded by KLLA0B01760g or KLLA0D15939g or KLLA0D16280g or KLLA0F15642g.
- C00002 ATP [extracellular] + C00001 H2O [extracellular] + C00343_Thioredoxin disulfide_C10H12N4O4S2R4 [extracellular] → C00009 Orthophosphate [extracellular] + C00008 ADP [extracellular] + C00343_Thioredoxin disulfide_C10H12N4O4S2R4 [cytoplasmic]. T02494 0 0 32 0 0 C9 (1.0ATP(EXTR)+1.0H2O(EXTR)+1.0Thioredoxindisulfide(EXTR)=>1.0Orthophosphate(EXTR)+1.0ADP(EXTR)+1.0Thioredoxindisulfide(CYTO)), encoded by ATP18_KLULA_KLLA0B04400g or KLLA0A05841g or KLLA0B03091g or KLLA0B05786g or KLLA0B11187g or KLLA0C09823g or KLLA0C11957g or KLLA0C15587g or KLLA0D08536g or KLLA0E01145g or KLLA0E02025g or KLLA0E11705g or KLLA0E19823g or KLLA0E24553g or KLLA0F02057g or KLLA0F26829g or SDH4_KLULA_KLLA0D18117g or TIM18_KLULA_KLLA0F25080g.
- C00343_Thioredoxin disulfide_C10H12N4O4S2R4 [mitochondrial] ⇌ C00343_Thioredoxin disulfide_C10H12N4O4S2R4 [cytoplasmic]. T00131 32 C4 (1.0Thioredoxindisulfide(MITO)<=>1.0Thioredoxindisulfide(CYTO)), encoded by KLLA0D16280g.
- C00002 ATP [cytoplasmic] + C00001 H2O [cytoplasmic] + C00343_Thioredoxin disulfide_C10H12N4O4S2R4 [cytoplasmic] → C00009 Orthophosphate [cytoplasmic] + C00008 ADP [cytoplasmic] + C00343_Thioredoxin disulfide_C10H12N4O4S2R4 [extracellular]. T02494 0 0 32 0 0 C7 (1.0ATP(CYTO)+1.0H2O(CYTO)+1.0Thioredoxindisulfide(CYTO)=>1.0Orthophosphate(CYTO)+1.0ADP(CYTO)+1.0Thioredoxindisulfide(EXTR)), encoded by ATP18_KLULA_KLLA0B04400g or COX7_KLULA_KLLA0B08712g or KLLA0A05841g or KLLA0B03091g or KLLA0B05786g or KLLA0B11187g or KLLA0C09823g or KLLA0C11957g or KLLA0C15587g or KLLA0D08536g or KLLA0E01145g or KLLA0E02025g or KLLA0E11705g or KLLA0E19823g or KLLA0E24553g or KLLA0F02057g or KLLA0F26829g or SDH4_KLULA_KLLA0D18117g or TIM18_KLULA_KLLA0F25080g.
- C00002 ATP [cytoplasmic] + C00001 H2O [cytoplasmic] + C00343_Thioredoxin disulfide_C10H12N4O4S2R4 [extracellular] → C00009 Orthophosphate [cytoplasmic] + C00008 ADP [cytoplasmic] + C00343_Thioredoxin disulfide_C10H12N4O4S2R4 [cytoplasmic]. T02958 0 0 32 0 0 C7 (1.0ATP(CYTO)+1.0H2O(CYTO)+1.0Thioredoxindisulfide(EXTR)=>1.0Orthophosphate(CYTO)+1.0ADP(CYTO)+1.0Thioredoxindisulfide(CYTO)), encoded by HRD1_KLULA_KLLA0C05874g or KLLA0B01650g or KLLA0C16665g or KLLA0E23277g.
- C00002 ATP [mitochondrial] + C00001 H2O [mitochondrial] + C00343_Thioredoxin disulfide_C10H12N4O4S2R4 [cytoplasmic] → C00009 Orthophosphate [mitochondrial] + C00008 ADP [mitochondrial] + C00343_Thioredoxin disulfide_C10H12N4O4S2R4 [mitochondrial]. T02958 0 0 32 0 0 C4 (1.0ATP(MITO)+1.0H2O(MITO)+1.0Thioredoxindisulfide(CYTO)=>1.0Orthophosphate(MITO)+1.0ADP(MITO)+1.0Thioredoxindisulfide(MITO)), encoded by HRD1_KLULA_KLLA0C05874g or KLLA0B01650g or KLLA0C16665g or KLLA0E23277g.
- C00343_Thioredoxin disulfide_C10H12N4O4S2R4 [mitochondrial] → C00343_Thioredoxin disulfide_C10H12N4O4S2R4 [cytoplasmic]. T02059 32 C4 (1.0Thioredoxindisulfide(MITO)=>1.0Thioredoxindisulfide(CYTO)), encoded by KLLA0E00925g.
- C00343_Thioredoxin disulfide_C10H12N4O4S2R4 [cytoplasmic] → C00343_Thioredoxin disulfide_C10H12N4O4S2R4 [mitochondrial]. T02961 32 C4 (1.0Thioredoxindisulfide(CYTO)=>1.0Thioredoxindisulfide(MITO)), encoded by KLLA0E16963g.
- C00343_Thioredoxin disulfide_C10H12N4O4S2R4 [cytoplasmic] → C00343_Thioredoxin disulfide_C10H12N4O4S2R4 [extracellular]. T02059 32 C7 (1.0Thioredoxindisulfide(CYTO)=>1.0Thioredoxindisulfide(EXTR)), encoded by KLLA0E00925g.
- C05272 trans-Hexadec-2-enoyl-CoA [cytoplasmic] + C00002 ATP [mitochondrial] + C00001 H2O [mitochondrial] → C05272 trans-Hexadec-2-enoyl-CoA [mitochondrial] + C00009 Orthophosphate [mitochondrial] + C00008 ADP [mitochondrial]. T02647 15 0 0 0 0 C4 (1.0trans-Hexadec-2-enoyl-CoA(CYTO)+1.0ATP(MITO)+1.0H2O(MITO)=>1.0trans-Hexadec-2-enoyl-CoA(MITO)+1.0Orthophosphate(MITO)+1.0ADP(MITO)), encoded by KLLA0F11484g.
- C00154 Palmitoyl-CoA [cytoplasmic] + C00002 ATP [mitochondrial] + C00001 H2O [mitochondrial] → C00154 Palmitoyl-CoA [mitochondrial] + C00009 Orthophosphate [mitochondrial] + C00008 ADP [mitochondrial]. T02647 12 0 0 0 0 C4 (1.0Palmitoyl-CoA(CYTO)+1.0ATP(MITO)+1.0H2O(MITO)=>1.0Palmitoyl-CoA(MITO)+1.0Orthophosphate(MITO)+1.0ADP(MITO)), encoded by KLLA0F11484g.
- C05273 trans-Tetradec-2-enoyl-CoA [cytoplasmic] + C00002 ATP [mitochondrial] + C00001 H2O [mitochondrial] → C05273 trans-Tetradec-2-enoyl-CoA [mitochondrial] + C00009 Orthophosphate [mitochondrial] + C00008 ADP [mitochondrial]. T02647 9 0 0 0 0 C4 (1.0trans-Tetradec-2-enoyl-CoA(CYTO)+1.0ATP(MITO)+1.0H2O(MITO)=>1.0trans-Tetradec-2-enoyl-CoA(MITO)+1.0Orthophosphate(MITO)+1.0ADP(MITO)), encoded by KLLA0F11484g.
- C02593 Tetradecanoyl-CoA [cytoplasmic] + C00002 ATP [mitochondrial] + C00001 H2O [mitochondrial] → C02593 Tetradecanoyl-CoA [mitochondrial] + C00009 Orthophosphate [mitochondrial] + C00008 ADP [mitochondrial]. T02647 7 0 0 0 0 C4 (1.0Tetradecanoyl-CoA(CYTO)+1.0ATP(MITO)+1.0H2O(MITO)=>1.0Tetradecanoyl-CoA(MITO)+1.0Orthophosphate(MITO)+1.0ADP(MITO)), encoded by KLLA0F11484g.
- C00249_Hexadecanoic acid_C16H32O2 [mitochondrial] + C00002 ATP [mitochondrial] + C00001 H2O [mitochondrial] → C00249_Hexadecanoic acid_C16H32O2 [cytoplasmic] + C00009 Orthophosphate [mitochondrial] + C00008 ADP [mitochondrial]. T02650 C4 (1.0Hexadecanoicacid(CYTO)+1.0ATP(MITO)+1.0H2O(MITO)=>1.0Hexadecanoicacid(MITO)+1.0Orthophosphate(MITO)+1.0ADP(MITO)), encoded by KLLA0F11484g.
- C00002 ATP [mitochondrial] + C00001 H2O [mitochondrial] + C05752 Octanoyl-[acp] [cytoplasmic] → C00009 Orthophosphate [mitochondrial] + C00008 ADP [mitochondrial] + C05752 Octanoyl-[acp] [mitochondrial]. T02958 0 0 88 0 0 C4 (1.0ATP(MITO)+1.0H2O(MITO)+1.0Octanoyl-[acp](CYTO)=>1.0Orthophosphate(MITO)+1.0ADP(MITO)+1.0Octanoyl-[acp](MITO)), encoded by HRD1_KLULA_KLLA0C05874g or KLLA0B01650g or KLLA0C16665g or KLLA0E23277g.
- C05752 Octanoyl-[acp] [mitochondrial] ⇌ C05752 Octanoyl-[acp] [cytoplasmic]. T00131 88 C4 (1.0Octanoyl-[acp](MITO)<=>1.0Octanoyl-[acp](CYTO)), encoded by KLLA0D16280g.
- C05752 Octanoyl-[acp] [cytoplasmic] ⇌ C05752 Octanoyl-[acp] [extracellular]. T00131 88 C7 (1.0Octanoyl-[acp](CYTO)<=>1.0Octanoyl-[acp](EXTR)), encoded by KLLA0B01760g or KLLA0D15939g or KLLA0D16280g or KLLA0F15642g.
- C00002 ATP [cytoplasmic] + C00001 H2O [cytoplasmic] + C05752 Octanoyl-[acp] [extracellular] → C00009 Orthophosphate [cytoplasmic] + C00008 ADP [cytoplasmic] + C05752 Octanoyl-[acp] [cytoplasmic]. T02958 0 0 88 0 0 C7 (1.0ATP(CYTO)+1.0H2O(CYTO)+1.0Octanoyl-[acp](EXTR)=>1.0Orthophosphate(CYTO)+1.0ADP(CYTO)+1.0Octanoyl-[acp](CYTO)), encoded by HRD1_KLULA_KLLA0C05874g or KLLA0B01650g or KLLA0C16665g or KLLA0E23277g.
- C05752 Octanoyl-[acp] [cytoplasmic] → C05752 Octanoyl-[acp] [extracellular]. T02059 88 C7 (1.0Octanoyl-[acp](CYTO)=>1.0Octanoyl-[acp](EXTR)), encoded by KLLA0E00925g.
- C00002 ATP [extracellular] + C00001 H2O [extracellular] + C05752 Octanoyl-[acp] [extracellular] → C00009 Orthophosphate [extracellular] + C00008 ADP [extracellular] + C05752 Octanoyl-[acp] [cytoplasmic]. T02494 0 0 88 0 0 C9 (1.0ATP(EXTR)+1.0H2O(EXTR)+1.0Octanoyl-[acp](EXTR)=>1.0Orthophosphate(EXTR)+1.0ADP(EXTR)+1.0Octanoyl-[acp](CYTO)), encoded by ATP18_KLULA_KLLA0B04400g or KLLA0A05841g or KLLA0B03091g or KLLA0B05786g or KLLA0B11187g or KLLA0C09823g or KLLA0C11957g or KLLA0C15587g or KLLA0D08536g or KLLA0E01145g or KLLA0E02025g or KLLA0E11705g or KLLA0E19823g or KLLA0E24553g or KLLA0F02057g or KLLA0F26829g or SDH4_KLULA_KLLA0D18117g or TIM18_KLULA_KLLA0F25080g.
- C00002 ATP [cytoplasmic] + C00001 H2O [cytoplasmic] + C05752 Octanoyl-[acp] [cytoplasmic] → C00009 Orthophosphate [cytoplasmic] + C00008 ADP [cytoplasmic] + C05752 Octanoyl-[acp] [extracellular]. T02494 0 0 88 0 0 C7 (1.0ATP(CYTO)+1.0H2O(CYTO)+1.0Octanoyl-[acp](CYTO)=>1.0Orthophosphate(CYTO)+1.0ADP(CYTO)+1.0Octanoyl-[acp](EXTR)), encoded by ATP18_KLULA_KLLA0B04400g or COX7_KLULA_KLLA0B08712g or KLLA0A05841g or KLLA0B03091g or KLLA0B05786g or KLLA0B11187g or KLLA0C09823g or KLLA0C11957g or KLLA0C15587g or KLLA0D08536g or KLLA0E01145g or KLLA0E02025g or KLLA0E11705g or KLLA0E19823g or KLLA0E24553g or KLLA0F02057g or KLLA0F26829g or SDH4_KLULA_KLLA0D18117g or TIM18_KLULA_KLLA0F25080g.
- C05752 Octanoyl-[acp] [cytoplasmic] → C05752 Octanoyl-[acp] [mitochondrial]. T02961 88 C4 (1.0Octanoyl-[acp](CYTO)=>1.0Octanoyl-[acp](MITO)), encoded by KLLA0E16963g.
- C05752 Octanoyl-[acp] [mitochondrial] → C05752 Octanoyl-[acp] [cytoplasmic]. T02059 88 C4 (1.0Octanoyl-[acp](MITO)=>1.0Octanoyl-[acp](CYTO)), encoded by KLLA0E00925g.
- C00002 ATP [mitochondrial] + C00001 H2O [mitochondrial] + C05752 Octanoyl-[acp] [mitochondrial] → C00009 Orthophosphate [mitochondrial] + C00008 ADP [mitochondrial] + C05752 Octanoyl-[acp] [cytoplasmic]. T02494 0 0 88 0 0 C4 (1.0ATP(MITO)+1.0H2O(MITO)+1.0Octanoyl-[acp](MITO)=>1.0Orthophosphate(MITO)+1.0ADP(MITO)+1.0Octanoyl-[acp](CYTO)), encoded by ATP18_KLULA_KLLA0B04400g or COX7_KLULA_KLLA0B08712g or KLLA0A05841g or KLLA0B03091g or KLLA0B05786g or KLLA0B11187g or KLLA0C09823g or KLLA0C11957g or KLLA0C15587g or KLLA0D08536g or KLLA0E01145g or KLLA0E02025g or KLLA0E11705g or KLLA0E19823g or KLLA0E24553g or KLLA0F02057g or KLLA0F26829g or SDH4_KLULA_KLLA0D18117g or TIM18_KLULA_KLLA0F25080g.
- C00002 ATP [mitochondrial] + C00001 H2O [mitochondrial] + C05764 Hexadecanoyl-[acp] [cytoplasmic] → C00009 Orthophosphate [mitochondrial] + C00008 ADP [mitochondrial] + C05764 Hexadecanoyl-[acp] [mitochondrial]. T02958 0 0 90 0 0 C4 (1.0ATP(MITO)+1.0H2O(MITO)+1.0Hexadecanoyl-[acp](CYTO)=>1.0Orthophosphate(MITO)+1.0ADP(MITO)+1.0Hexadecanoyl-[acp](MITO)), encoded by HRD1_KLULA_KLLA0C05874g or KLLA0B01650g or KLLA0C16665g or KLLA0E23277g.
- C05764 Hexadecanoyl-[acp] [mitochondrial] ⇌ C05764 Hexadecanoyl-[acp] [cytoplasmic]. T00131 90 C4 (1.0Hexadecanoyl-[acp](MITO)<=>1.0Hexadecanoyl-[acp](CYTO)), encoded by KLLA0D16280g.
- C05764 Hexadecanoyl-[acp] [cytoplasmic] ⇌ C05764 Hexadecanoyl-[acp] [extracellular]. T00131 90 C7 (1.0Hexadecanoyl-[acp](CYTO)<=>1.0Hexadecanoyl-[acp](EXTR)), encoded by KLLA0B01760g or KLLA0D15939g or KLLA0D16280g or KLLA0F15642g.
- C00002 ATP [cytoplasmic] + C00001 H2O [cytoplasmic] + C05764 Hexadecanoyl-[acp] [extracellular] → C00009 Orthophosphate [cytoplasmic] + C00008 ADP [cytoplasmic] + C05764 Hexadecanoyl-[acp] [cytoplasmic]. T02958 0 0 90 0 0 C7 (1.0ATP(CYTO)+1.0H2O(CYTO)+1.0Hexadecanoyl-[acp](EXTR)=>1.0Orthophosphate(CYTO)+1.0ADP(CYTO)+1.0Hexadecanoyl-[acp](CYTO)), encoded by HRD1_KLULA_KLLA0C05874g or KLLA0B01650g or KLLA0C16665g or KLLA0E23277g.
- C05764 Hexadecanoyl-[acp] [cytoplasmic] → C05764 Hexadecanoyl-[acp] [extracellular]. T02059 90 C7 (1.0Hexadecanoyl-[acp](CYTO)=>1.0Hexadecanoyl-[acp](EXTR)), encoded by KLLA0E00925g.
- C00002 ATP [extracellular] + C00001 H2O [extracellular] + C05764 Hexadecanoyl-[acp] [extracellular] → C00009 Orthophosphate [extracellular] + C00008 ADP [extracellular] + C05764 Hexadecanoyl-[acp] [cytoplasmic]. T02494 0 0 90 0 0 C9 (1.0ATP(EXTR)+1.0H2O(EXTR)+1.0Hexadecanoyl-[acp](EXTR)=>1.0Orthophosphate(EXTR)+1.0ADP(EXTR)+1.0Hexadecanoyl-[acp](CYTO)), encoded by ATP18_KLULA_KLLA0B04400g or KLLA0A05841g or KLLA0B03091g or KLLA0B05786g or KLLA0B11187g or KLLA0C09823g or KLLA0C11957g or KLLA0C15587g or KLLA0D08536g or KLLA0E01145g or KLLA0E02025g or KLLA0E11705g or KLLA0E19823g or KLLA0E24553g or KLLA0F02057g or KLLA0F26829g or SDH4_KLULA_KLLA0D18117g or TIM18_KLULA_KLLA0F25080g.
- C00002 ATP [cytoplasmic] + C00001 H2O [cytoplasmic] + C05764 Hexadecanoyl-[acp] [cytoplasmic] → C00009 Orthophosphate [cytoplasmic] + C00008 ADP [cytoplasmic] + C05764 Hexadecanoyl-[acp] [extracellular]. T02494 0 0 90 0 0 C7 (1.0ATP(CYTO)+1.0H2O(CYTO)+1.0Hexadecanoyl-[acp](CYTO)=>1.0Orthophosphate(CYTO)+1.0ADP(CYTO)+1.0Hexadecanoyl-[acp](EXTR)), encoded by ATP18_KLULA_KLLA0B04400g or COX7_KLULA_KLLA0B08712g or KLLA0A05841g or KLLA0B03091g or KLLA0B05786g or KLLA0B11187g or KLLA0C09823g or KLLA0C11957g or KLLA0C15587g or KLLA0D08536g or KLLA0E01145g or KLLA0E02025g or KLLA0E11705g or KLLA0E19823g or KLLA0E24553g or KLLA0F02057g or KLLA0F26829g or SDH4_KLULA_KLLA0D18117g or TIM18_KLULA_KLLA0F25080g.
- C05764 Hexadecanoyl-[acp] [cytoplasmic] → C05764 Hexadecanoyl-[acp] [mitochondrial]. T02961 90 C4 (1.0Hexadecanoyl-[acp](CYTO)=>1.0Hexadecanoyl-[acp](MITO)), encoded by KLLA0E16963g.
- C05764 Hexadecanoyl-[acp] [mitochondrial] → C05764 Hexadecanoyl-[acp] [cytoplasmic]. T02059 90 C4 (1.0Hexadecanoyl-[acp](MITO)=>1.0Hexadecanoyl-[acp](CYTO)), encoded by KLLA0E00925g.
- C00002 ATP [mitochondrial] + C00001 H2O [mitochondrial] + C05764 Hexadecanoyl-[acp] [mitochondrial] → C00009 Orthophosphate [mitochondrial] + C00008 ADP [mitochondrial] + C05764 Hexadecanoyl-[acp] [cytoplasmic]. T02494 0 0 90 0 0 C4 (1.0ATP(MITO)+1.0H2O(MITO)+1.0Hexadecanoyl-[acp](MITO)=>1.0Orthophosphate(MITO)+1.0ADP(MITO)+1.0Hexadecanoyl-[acp](CYTO)), encoded by ATP18_KLULA_KLLA0B04400g or COX7_KLULA_KLLA0B08712g or KLLA0A05841g or KLLA0B03091g or KLLA0B05786g or KLLA0B11187g or KLLA0C09823g or KLLA0C11957g or KLLA0C15587g or KLLA0D08536g or KLLA0E01145g or KLLA0E02025g or KLLA0E11705g or KLLA0E19823g or KLLA0E24553g or KLLA0F02057g or KLLA0F26829g or SDH4_KLULA_KLLA0D18117g or TIM18_KLULA_KLLA0F25080g.
- C00002 ATP [mitochondrial] + C00001 H2O [mitochondrial] + C05761 Tetradecanoyl-[acp] [cytoplasmic] → C00009 Orthophosphate [mitochondrial] + C00008 ADP [mitochondrial] + C05761 Tetradecanoyl-[acp] [mitochondrial]. T02958 0 0 89 0 0 C4 (1.0ATP(MITO)+1.0H2O(MITO)+1.0Tetradecanoyl-[acp](CYTO)=>1.0Orthophosphate(MITO)+1.0ADP(MITO)+1.0Tetradecanoyl-[acp](MITO)), encoded by HRD1_KLULA_KLLA0C05874g or KLLA0B01650g or KLLA0C16665g or KLLA0E23277g.
- C05761 Tetradecanoyl-[acp] [mitochondrial] ⇌ C05761 Tetradecanoyl-[acp] [cytoplasmic]. T00131 89 C4 (1.0Tetradecanoyl-[acp](MITO)<=>1.0Tetradecanoyl-[acp](CYTO)), encoded by KLLA0D16280g.
- C05761 Tetradecanoyl-[acp] [cytoplasmic] ⇌ C05761 Tetradecanoyl-[acp] [extracellular]. T00131 89 C7 (1.0Tetradecanoyl-[acp](CYTO)<=>1.0Tetradecanoyl-[acp](EXTR)), encoded by KLLA0B01760g or KLLA0D15939g or KLLA0D16280g or KLLA0F15642g.
- C00002 ATP [cytoplasmic] + C00001 H2O [cytoplasmic] + C05761 Tetradecanoyl-[acp] [extracellular] → C00009 Orthophosphate [cytoplasmic] + C00008 ADP [cytoplasmic] + C05761 Tetradecanoyl-[acp] [cytoplasmic]. T02958 0 0 89 0 0 C7 (1.0ATP(CYTO)+1.0H2O(CYTO)+1.0Tetradecanoyl-[acp](EXTR)=>1.0Orthophosphate(CYTO)+1.0ADP(CYTO)+1.0Tetradecanoyl-[acp](CYTO)), encoded by HRD1_KLULA_KLLA0C05874g or KLLA0B01650g or KLLA0C16665g or KLLA0E23277g.
- C05761 Tetradecanoyl-[acp] [cytoplasmic] → C05761 Tetradecanoyl-[acp] [extracellular]. T02059 89 C7 (1.0Tetradecanoyl-[acp](CYTO)=>1.0Tetradecanoyl-[acp](EXTR)), encoded by KLLA0E00925g.
- C00002 ATP [extracellular] + C00001 H2O [extracellular] + C05761 Tetradecanoyl-[acp] [extracellular] → C00009 Orthophosphate [extracellular] + C00008 ADP [extracellular] + C05761 Tetradecanoyl-[acp] [cytoplasmic]. T02494 0 0 89 0 0 C9 (1.0ATP(EXTR)+1.0H2O(EXTR)+1.0Tetradecanoyl-[acp](EXTR)=>1.0Orthophosphate(EXTR)+1.0ADP(EXTR)+1.0Tetradecanoyl-[acp](CYTO)), encoded by ATP18_KLULA_KLLA0B04400g or KLLA0A05841g or KLLA0B03091g or KLLA0B05786g or KLLA0B11187g or KLLA0C09823g or KLLA0C11957g or KLLA0C15587g or KLLA0D08536g or KLLA0E01145g or KLLA0E02025g or KLLA0E11705g or KLLA0E19823g or KLLA0E24553g or KLLA0F02057g or KLLA0F26829g or SDH4_KLULA_KLLA0D18117g or TIM18_KLULA_KLLA0F25080g.
- C00002 ATP [cytoplasmic] + C00001 H2O [cytoplasmic] + C05761 Tetradecanoyl-[acp] [cytoplasmic] → C00009 Orthophosphate [cytoplasmic] + C00008 ADP [cytoplasmic] + C05761 Tetradecanoyl-[acp] [extracellular]. T02494 0 0 89 0 0 C7 (1.0ATP(CYTO)+1.0H2O(CYTO)+1.0Tetradecanoyl-[acp](CYTO)=>1.0Orthophosphate(CYTO)+1.0ADP(CYTO)+1.0Tetradecanoyl-[acp](EXTR)), encoded by ATP18_KLULA_KLLA0B04400g or COX7_KLULA_KLLA0B08712g or KLLA0A05841g or KLLA0B03091g or KLLA0B05786g or KLLA0B11187g or KLLA0C09823g or KLLA0C11957g or KLLA0C15587g or KLLA0D08536g or KLLA0E01145g or KLLA0E02025g or KLLA0E11705g or KLLA0E19823g or KLLA0E24553g or KLLA0F02057g or KLLA0F26829g or SDH4_KLULA_KLLA0D18117g or TIM18_KLULA_KLLA0F25080g.
- C05761 Tetradecanoyl-[acp] [cytoplasmic] → C05761 Tetradecanoyl-[acp] [mitochondrial]. T02961 89 C4 (1.0Tetradecanoyl-[acp](CYTO)=>1.0Tetradecanoyl-[acp](MITO)), encoded by KLLA0E16963g.
- C05761 Tetradecanoyl-[acp] [mitochondrial] → C05761 Tetradecanoyl-[acp] [cytoplasmic]. T02059 89 C4 (1.0Tetradecanoyl-[acp](MITO)=>1.0Tetradecanoyl-[acp](CYTO)), encoded by KLLA0E00925g.
- C00002 ATP [mitochondrial] + C00001 H2O [mitochondrial] + C05761 Tetradecanoyl-[acp] [mitochondrial] → C00009 Orthophosphate [mitochondrial] + C00008 ADP [mitochondrial] + C05761 Tetradecanoyl-[acp] [cytoplasmic]. T02494 0 0 89 0 0 C4 (1.0ATP(MITO)+1.0H2O(MITO)+1.0Tetradecanoyl-[acp](MITO)=>1.0Orthophosphate(MITO)+1.0ADP(MITO)+1.0Tetradecanoyl-[acp](CYTO)), encoded by ATP18_KLULA_KLLA0B04400g or COX7_KLULA_KLLA0B08712g or KLLA0A05841g or KLLA0B03091g or KLLA0B05786g or KLLA0B11187g or KLLA0C09823g or KLLA0C11957g or KLLA0C15587g or KLLA0D08536g or KLLA0E01145g or KLLA0E02025g or KLLA0E11705g or KLLA0E19823g or KLLA0E24553g or KLLA0F02057g or KLLA0F26829g or SDH4_KLULA_KLLA0D18117g or TIM18_KLULA_KLLA0F25080g.
- C00002 ATP [mitochondrial] + C00001 H2O [mitochondrial] + C05755 Decanoyl-[acp] [cytoplasmic] → C00009 Orthophosphate [mitochondrial] + C00008 ADP [mitochondrial] + C05755 Decanoyl-[acp] [mitochondrial]. T02958 0 0 83 0 0 C4 (1.0ATP(MITO)+1.0H2O(MITO)+1.0Decanoyl-[acp](CYTO)=>1.0Orthophosphate(MITO)+1.0ADP(MITO)+1.0Decanoyl-[acp](MITO)), encoded by HRD1_KLULA_KLLA0C05874g or KLLA0B01650g or KLLA0C16665g or KLLA0E23277g.
- C05755 Decanoyl-[acp] [mitochondrial] ⇌ C05755 Decanoyl-[acp] [cytoplasmic]. T00131 83 C4 (1.0Decanoyl-[acp](MITO)<=>1.0Decanoyl-[acp](CYTO)), encoded by KLLA0D16280g.
- C05755 Decanoyl-[acp] [cytoplasmic] ⇌ C05755 Decanoyl-[acp] [extracellular]. T00131 83 C7 (1.0Decanoyl-[acp](CYTO)<=>1.0Decanoyl-[acp](EXTR)), encoded by KLLA0B01760g or KLLA0D15939g or KLLA0D16280g or KLLA0F15642g.
- C00002 ATP [cytoplasmic] + C00001 H2O [cytoplasmic] + C05755 Decanoyl-[acp] [extracellular] → C00009 Orthophosphate [cytoplasmic] + C00008 ADP [cytoplasmic] + C05755 Decanoyl-[acp] [cytoplasmic]. T02958 0 0 83 0 0 C7 (1.0ATP(CYTO)+1.0H2O(CYTO)+1.0Decanoyl-[acp](EXTR)=>1.0Orthophosphate(CYTO)+1.0ADP(CYTO)+1.0Decanoyl-[acp](CYTO)), encoded by HRD1_KLULA_KLLA0C05874g or KLLA0B01650g or KLLA0C16665g or KLLA0E23277g.
- C05755 Decanoyl-[acp] [cytoplasmic] → C05755 Decanoyl-[acp] [extracellular]. T02059 83 C7 (1.0Decanoyl-[acp](CYTO)=>1.0Decanoyl-[acp](EXTR)), encoded by KLLA0E00925g.
- C00002 ATP [extracellular] + C00001 H2O [extracellular] + C05755 Decanoyl-[acp] [extracellular] → C00009 Orthophosphate [extracellular] + C00008 ADP [extracellular] + C05755 Decanoyl-[acp] [cytoplasmic]. T02494 0 0 83 0 0 C9 (1.0ATP(EXTR)+1.0H2O(EXTR)+1.0Decanoyl-[acp](EXTR)=>1.0Orthophosphate(EXTR)+1.0ADP(EXTR)+1.0Decanoyl-[acp](CYTO)), encoded by ATP18_KLULA_KLLA0B04400g or KLLA0A05841g or KLLA0B03091g or KLLA0B05786g or KLLA0B11187g or KLLA0C09823g or KLLA0C11957g or KLLA0C15587g or KLLA0D08536g or KLLA0E01145g or KLLA0E02025g or KLLA0E11705g or KLLA0E19823g or KLLA0E24553g or KLLA0F02057g or KLLA0F26829g or SDH4_KLULA_KLLA0D18117g or TIM18_KLULA_KLLA0F25080g.
- C05755 Decanoyl-[acp] [cytoplasmic] → C05755 Decanoyl-[acp] [mitochondrial]. T02961 83 C4 (1.0Decanoyl-[acp](CYTO)=>1.0Decanoyl-[acp](MITO)), encoded by KLLA0E16963g.
- C05755 Decanoyl-[acp] [mitochondrial] → C05755 Decanoyl-[acp] [cytoplasmic]. T02059 83 C4 (1.0Decanoyl-[acp](MITO)=>1.0Decanoyl-[acp](CYTO)), encoded by KLLA0E00925g.
- C00002 ATP [cytoplasmic] + C00001 H2O [cytoplasmic] + C05755 Decanoyl-[acp] [cytoplasmic] → C00009 Orthophosphate [cytoplasmic] + C00008 ADP [cytoplasmic] + C05755 Decanoyl-[acp] [extracellular]. T02494 0 0 83 0 0 C7 (1.0ATP(CYTO)+1.0H2O(CYTO)+1.0Decanoyl-[acp](CYTO)=>1.0Orthophosphate(CYTO)+1.0ADP(CYTO)+1.0Decanoyl-[acp](EXTR)), encoded by ATP18_KLULA_KLLA0B04400g or COX7_KLULA_KLLA0B08712g or KLLA0A05841g or KLLA0B03091g or KLLA0B05786g or KLLA0B11187g or KLLA0C09823g or KLLA0C11957g or KLLA0C15587g or KLLA0D08536g or KLLA0E01145g or KLLA0E02025g or KLLA0E11705g or KLLA0E19823g or KLLA0E24553g or KLLA0F02057g or KLLA0F26829g or SDH4_KLULA_KLLA0D18117g or TIM18_KLULA_KLLA0F25080g.
- C00002 ATP [mitochondrial] + C00001 H2O [mitochondrial] + C05755 Decanoyl-[acp] [mitochondrial] → C00009 Orthophosphate [mitochondrial] + C00008 ADP [mitochondrial] + C05755 Decanoyl-[acp] [cytoplasmic]. T02494 0 0 83 0 0 C4 (1.0ATP(MITO)+1.0H2O(MITO)+1.0Decanoyl-[acp](MITO)=>1.0Orthophosphate(MITO)+1.0ADP(MITO)+1.0Decanoyl-[acp](CYTO)), encoded by ATP18_KLULA_KLLA0B04400g or COX7_KLULA_KLLA0B08712g or KLLA0A05841g or KLLA0B03091g or KLLA0B05786g or KLLA0B11187g or KLLA0C09823g or KLLA0C11957g or KLLA0C15587g or KLLA0D08536g or KLLA0E01145g or KLLA0E02025g or KLLA0E11705g or KLLA0E19823g or KLLA0E24553g or KLLA0F02057g or KLLA0F26829g or SDH4_KLULA_KLLA0D18117g or TIM18_KLULA_KLLA0F25080g.
- C05125_2-(alpha-Hydroxyethyl)thiamine diphosphate_C14H23N4O8P2S [mitochondrial] + C00002 ATP [mitochondrial] + C00001 H2O [mitochondrial] → C05125_2-(alpha-Hydroxyethyl)thiamine diphosphate_C14H23N4O8P2S [cytoplasmic] + C00009 Orthophosphate [mitochondrial] + C00008 ADP [mitochondrial]. T02631 577 0 0 0 0 C4 (1.02-(alpha-Hydroxyethyl)thiaminediphosphate(MITO)+1.0ATP(MITO)+1.0H2O(MITO)=>1.02-(alpha-Hydroxyethyl)thiaminediphosphate(CYTO)+1.0Orthophosphate(MITO)+1.0ADP(MITO)), encoded by MDL2_KLULA_KLLA0D00748g or STE6_KLULA_KLLA0B14256g.
- C00002 ATP [mitochondrial] + C00001 H2O [mitochondrial] + C00342 Thioredoxin [cytoplasmic] → C00009 Orthophosphate [mitochondrial] + C00008 ADP [mitochondrial] + C00342 Thioredoxin [mitochondrial]. T02958 0 0 84 0 0 C4 (1.0ATP(MITO)+1.0H2O(MITO)+1.0Thioredoxin(CYTO)=>1.0Orthophosphate(MITO)+1.0ADP(MITO)+1.0Thioredoxin(MITO)), encoded by HRD1_KLULA_KLLA0C05874g or KLLA0B01650g or KLLA0C16665g or KLLA0E23277g.
- C00342 Thioredoxin [mitochondrial] ⇌ C00342 Thioredoxin [cytoplasmic]. T00131 84 C4 (1.0Thioredoxin(MITO)<=>1.0Thioredoxin(CYTO)), encoded by KLLA0D16280g.
- C00342 Thioredoxin [cytoplasmic] ⇌ C00342 Thioredoxin [extracellular]. T00131 84 C7 (1.0Thioredoxin(CYTO)<=>1.0Thioredoxin(EXTR)), encoded by KLLA0B01760g or KLLA0D15939g or KLLA0D16280g or KLLA0F15642g.
- C00002 ATP [cytoplasmic] + C00001 H2O [cytoplasmic] + C00342 Thioredoxin [extracellular] → C00009 Orthophosphate [cytoplasmic] + C00008 ADP [cytoplasmic] + C00342 Thioredoxin [cytoplasmic]. T02958 0 0 84 0 0 C7 (1.0ATP(CYTO)+1.0H2O(CYTO)+1.0Thioredoxin(EXTR)=>1.0Orthophosphate(CYTO)+1.0ADP(CYTO)+1.0Thioredoxin(CYTO)), encoded by HRD1_KLULA_KLLA0C05874g or KLLA0B01650g or KLLA0C16665g or KLLA0E23277g.
- C00342 Thioredoxin [cytoplasmic] → C00342 Thioredoxin [extracellular]. T02059 84 C7 (1.0Thioredoxin(CYTO)=>1.0Thioredoxin(EXTR)), encoded by KLLA0E00925g.
- C00002 ATP [extracellular] + C00001 H2O [extracellular] + C00342 Thioredoxin [extracellular] → C00009 Orthophosphate [extracellular] + C00008 ADP [extracellular] + C00342 Thioredoxin [cytoplasmic]. T02494 0 0 84 0 0 C9 (1.0ATP(EXTR)+1.0H2O(EXTR)+1.0Thioredoxin(EXTR)=>1.0Orthophosphate(EXTR)+1.0ADP(EXTR)+1.0Thioredoxin(CYTO)), encoded by ATP18_KLULA_KLLA0B04400g or KLLA0A05841g or KLLA0B03091g or KLLA0B05786g or KLLA0B11187g or KLLA0C09823g or KLLA0C11957g or KLLA0C15587g or KLLA0D08536g or KLLA0E01145g or KLLA0E02025g or KLLA0E11705g or KLLA0E19823g or KLLA0E24553g or KLLA0F02057g or KLLA0F26829g or SDH4_KLULA_KLLA0D18117g or TIM18_KLULA_KLLA0F25080g.

Subsystem: Transporters pathway